Pathway figure: Autophagic targeting of Salmonella Typhimurium
Paper: A role for diacylglycerol in antibacterial autophagy. Shahab Shahnazari, et al. Autophagy. 2011 Mar;7(3):331-333. PMC3359477, F1
Candidate Homo sapiens genes, from OCR of the figure and alias matching: REG3A, ASAP2, MRPS30, PAPOLA, PDAP1, TUSC2, ASAP1, CALCOCO2, GTF2H1, SQSTM1, KHDRBS1, NUP62, DCTN4

Caption: Autophagic targeting of Salmonella Typhimurium. Invading S. Typhimurium can be targeted to the autophagy pathway by two independent signaling mechanisms. The first requires ubiquitin and the autophagy adaptors p62 and NDP52. The second requires DAG generation and PKCδ function. DAG generation on the SCV may occur through interaction of the SCV with DAG-positive endocytic vesicles (pathway 1) or through direct DAG production on the SCV (pathway 2). SCV, Salmonella-containing vacuole; PA, phosphatidic acid; DAG, diacylglycerol; PAP, phosphatidic acid phosphatase; PKCδ, protein kinase C delta; Ub, ubiquitin.
